UDP-N-acetyl-D-galactosamine biosynthesis I

2 reactions in ModelSEED biochemistry, ordered through shared intermediates.

1. UDP-N-acetyl-D-glucosamine 4-epimerase (rxn00295): UDP-N-acetylglucosamine <=> UDP-N-acetyl-D-galactosamine. EC 5.1.3.2, 5.1.3.7; dG'0 -0.6 +/- 0.0 kcal/mol (openTECR)
2. unnamed reaction (rxn44937): UDP-N-acetylglucosamine <=> UDP-GalNAc. EC 5.1.3.7; dG'0 -0.6 +/- 0.0 kcal/mol (openTECR)

Classes: UDP-N-acetyl-D-galactosamine Biosynthesis; UDP-sugar Biosynthesis; Cell Wall Biosynthesis; Sugar Nucleotide Biosynthesis; Sugar Biosynthesis; Cell Structure Biosynthesis; Carbohydrate Biosynthesis

Contained in: teichuronic acid biosynthesis (B. subtilis 168); UDP-N-acetyl-D-galactosamine biosynthesis II; superpathway of UDP-N-acetylglucosamine-derived O-antigen building blocks biosynthesis